# 2-Hydroxy-6-oxo-6-(2-hydroxyphenyl)-hexa-2,4-dienoate + H2O <=> Salicylate + 2-Hydroxy-2,4-pentadienoate
KEGG reaction R05360

Equation
2-Hydroxy-6-oxo-6-(2-hydroxyphenyl)-hexa-2,4-dienoate + H2O <=> Salicylate + 2-Hydroxy-2,4-pentadienoate

Compounds
* H2O (C00001, H2O)
* 2-Hydroxy-2,4-pentadienoate (C00596, C5H6O3)
* Salicylate (C00805, C7H6O3)
* 2-Hydroxy-6-oxo-6-(2-hydroxyphenyl)-hexa-2,4-dienoate (C07731, C12H10O5)

Substrate-product pairs
* 2-Hydroxy-2,4-pentadienoate / 2-Hydroxy-6-oxo-6-(2-hydroxyphenyl)-hexa-2,4-dienoate (RC00753)
* Salicylate / 2-Hydroxy-6-oxo-6-(2-hydroxyphenyl)-hexa-2,4-dienoate (RC00757)

Pathways
* Dioxin degradation (map00621)
* Metabolic pathways (map01100)
* Microbial metabolism in diverse environments (map01120)
* Degradation of aromatic compounds (map01220)

Enzymes
* (EC 3.7.1.-)

Orthologs
* 2-hydroxy-6-oxo-6-(2-hydroxyphenoxy)-hexa-2,4-dienoate hydrolase (dxnB, K22717)

Comment
* 2-hydroxy-6-oxo-6-(2-hydroxyphenyl)-hexa-2,4-dienoate benzoylhydrolase

Cross-references
* RHEA: 42471
